Gerard2009 - An Integrated Mammalian Cell Cycle Model (BioModels BIOMD0000000730)

Organism: Mammalia
Publication: PMID 20007375, doi:10.1073/pnas.0903827106
Annotated as: GO:0000278

We propose an integrated computational model for the network of cyclin-dependent kinases (Cdks) that controls the dynamics of the mammalian cell cycle. The model contains four Cdk modules regulated by reversible phosphorylation, Cdk inhibitors, and protein synthesis or degradation. Growth factors (GFs) trigger the transition from a quiescent, stable steady state to self-sustained oscillations in the Cdk network. These oscillations correspond to the repetitive, transient activation of cyclin D/Cdk4-6 in G(1), cyclin E/Cdk2 at the G(1)/S transition, cyclin A/Cdk2 in S and at the S/G(2) transition, and cyclin B/Cdk1 at the G(2)/M transition. The model accounts for the following major properties of the mammalian cell cycle: (i) repetitive cell cycling in the presence of suprathreshold amounts of GF; (ii) control of cell-cycle progression by the balance between antagonistic effects of the tumor suppressor retinoblastoma protein (pRB) and the transcription factor E2F; and (iii) existence of a restriction point in G(1), beyond which completion of the cell cycle becomes independent of GF. The model also accounts for endoreplication. Incorporating the DNA replication checkpoint mediated by kinases ATR and Chk1 slows down the dynamics of the cell cycle without altering its oscillatory nature and leads to better separation of the S and M phases. The model for the mammalian cell cycle shows how the regulatory structure of the Cdk network results in its temporal self-organization, leading to the repetitive, sequential activation of the four Cdk modules that brings about the orderly progression along cell-cycle phases.

Compartments: cell (size 1) 

Species
- pRB: initial 1; UniProt P06400 RB1
- pRBp: initial 0.25; NCIT:C1897; UniProt P06400 RB1
- pRBpp: initial 0.1; NCIT:C1897; UniProt P06400 RB1
- E2F: initial 0.1; UniProt Q01094 E2F1
- E2Fp: initial 0.001; NCIT:C1897; UniProt Q01094 E2F1
- pRBc1: initial 0.1; UniProt Q01094 E2F1; UniProt P06400 RB1
- pRBc2: initial 0.05; UniProt P06400 RB1; UniProt Q01094 E2F1
- Cd: initial 0.01; UniProt P24385 CCND1; UniProt P30281 CCND3; UniProt P30279 CCND2
- Mdi: initial 0.01; UniProt P30281 CCND3; UniProt Q00534 CDK6; UniProt P30279 CCND2; UniProt P24385 CCND1; UniProt P11802 CDK4
- Md: initial 0.01; UniProt P24385 CCND1; UniProt Q00534 CDK6; UniProt P30279 CCND2; UniProt P30281 CCND3; UniProt P11802 CDK4
- Mdp27: initial 0.01; UniProt P30287 RAB25; UniProt P11802 CDK4; UniProt Q00534 CDK6; UniProt P24385 CCND1; UniProt P46527 CDKN1B; UniProt P30279 CCND2
- Ce: initial 0.01; UniProt P24864 CCNE1; UniProt O96020 CCNE2
- Mei: initial 0.01; UniProt P24864 CCNE1; UniProt O96020 CCNE2; UniProt P24941 CDK2
- Me: initial 0.01; UniProt P24941 CDK2; UniProt P24864 CCNE1; UniProt O96020 CCNE2
- Skp2: initial 0.01; UniProt Q13309 SKP2
- Mep27: initial 0.01; UniProt O96020 CCNE2; UniProt P46527 CDKN1B; UniProt P24864 CCNE1; UniProt P24941 CDK2
- Pei: initial 0.01; UniProt P30304 CDC25A; UniProt P30305 CDC25B; UniProt P30307 CDC25C
- Pe: initial 0.01; NCIT:C1897; UniProt P30307 CDC25C; UniProt P30305 CDC25B; UniProt P30304 CDC25A
- Ca: initial 0.01; UniProt P20248 CCNA2
- Mai: initial 0.01; UniProt P20248 CCNA2; UniProt P24941 CDK2
- Ma: initial 0.01; UniProt P20248 CCNA2; UniProt P24941 CDK2
- Map27: initial 0.01; UniProt P20248 CCNA2; UniProt P24941 CDK2; UniProt P46527 CDKN1B
- p27: initial 0.25; UniProt P46527 CDKN1B
- p27p: initial 0.01; NCIT:C1897; UniProt P46527 CDKN1B
- Cdh1i: initial 0.01; UniProt P12830 CDH1
- Cdh1a: initial 0.01; UniProt P12830 CDH1
- Pai: initial 0.01; UniProt P30305 CDC25B; UniProt P30304 CDC25A; UniProt P30307 CDC25C
- Pa: initial 0.01; NCIT:C1897; UniProt P30307 CDC25C; UniProt P30304 CDC25A; UniProt P30305 CDC25B
- Cb: initial 0.01; UniProt P14635 CCNB1
- Mbi: initial 0.01; UniProt P06493 CDK1; UniProt P14635 CCNB1
- Mb: initial 0.01; UniProt P14635 CCNB1; UniProt P06493 CDK1
- Mbp27: initial 0.01; UniProt P46527 CDKN1B; UniProt P06493 CDK1; UniProt P14635 CCNB1
- Cdc20i: initial 0.01; UniProt Q12834 CDC20
- Cdc20a: initial 0.01; UniProt Q12834 CDC20
- Pbi: initial 0.01; UniProt P30304 CDC25A; UniProt P30305 CDC25B; UniProt P30307 CDC25C
- Pb: initial 0.1; NCIT:C1897; UniProt P30304 CDC25A; UniProt P30305 CDC25B; UniProt P30307 CDC25C
- Wee1: initial 0.1; UniProt P30291 WEE1
- Wee1p: initial 0.01; NCIT:C1897; UniProt P30291 WEE1
- Pol: initial 0.01; UniProt P09884 POLA1
- Cdc45: initial 0.01; UniProt O75419 CDC45
- Primer: initial 0.01
- Chk1: initial 0.01; UniProt O14757 CHEK1
- ATR: initial 0.01; UniProt Q13535 ATR
- AP1: initial 0.01; NCIT:C17207
- Mw: initial 0; Ensembl ENST00000450114; Ensembl ENST00000299613

Reactions
1. AP1 simulation by growth factor: (nothing) => AP1
   rate = cell * scaled_Michaelis_Menten_1_1(GF, Kagf, eps, vsap1)
2. AP1 decay: AP1 => (nothing)
   modifier: AP1
   rate = cell * function_for_1k_1M_1(AP1, eps, kdap1)
3. pRB synthesis: (nothing) => pRB
   rate = cell * function_for_1k_1(eps, vsprb)
4. pRB and E2F complex formation: pRB + E2F => pRBc1
   modifiers: pRB, E2F
   rate = cell * function_for_1k_2M_1(E2F, eps, kpc1, pRB)
5. pRB and E2f complex dissociation: pRBc1 => pRB + E2F
   modifier: pRBc1
   rate = cell * function_for_1k_1M_2(eps, kpc2, pRBc1)
6. pRB phosphorylation through cyclin D: pRB => pRBp
   modifiers: pRB, Md (raises the rate), Mdp27 (raises the rate)
   rate = cell * modified_Michaelis_Menten_2_1(K1, Md, Mdp27, V1, eps, pRB)
7. pRBp dephosphorylation: pRBp => pRB
   modifier: pRBp
   rate = cell * scaled_Michaelis_Menten_2_1(K2, V2, eps, pRBp)
8. pRB decay: pRB => (nothing)
   modifier: pRBp (raises the rate)
   rate = cell * function_for_1k_1M_3(eps, kdprb, pRBp)
9. pRBp phosphorylation: pRBp => pRBpp
   modifiers: pRBp, Me (raises the rate)
   rate = cell * modified_Michaelis_Menten_1_1(K3, Me, V3, eps, pRBp)
10. pRBpp dephosphorylation: pRBpp => pRBp
   modifier: pRBpp
   rate = cell * scaled_Michaelis_Menten_2_2(K4, V4, eps, pRBpp)
11. pRBp and E2F complex formation: pRBp + E2F => pRBc2
   modifiers: pRBp, E2F
   rate = cell * function_for_1k_2M_2(E2F, eps, kpc3, pRBp)
12. PRBp and E2F complex dissociation: pRBc2 => pRBp + E2F
   modifier: pRBc2
   rate = cell * function_for_1k_1M_4(eps, kpc4, pRBc2)
13. pRBp decay: pRBp => (nothing)
   modifier: pRBp
   rate = cell * function_for_1k_1M_5(eps, kdprbp, pRBp)
14. pRBpp decay: pRBpp => (nothing)
   modifier: pRBpp
   rate = cell * function_for_1k_1M_6(eps, kdprbpp, pRBpp)
15. E2F synthesis: (nothing) => E2F
   rate = cell * function_for_1k_2(eps, vse2f)
16. E2F phosphorylation: E2F => E2Fp
   modifiers: E2F, Ma (raises the rate)
   rate = cell * modified_Michaelis_Menten_1_2(E2F, K1e2f, Ma, V1e2f, eps)
17. E2Fp dephosphorylation: E2Fp => E2F
   modifier: E2Fp
   rate = cell * scaled_Michaelis_Menten_2_3(E2Fp, K2e2f, V2e2f, eps)
18. E2F decay: E2F => (nothing)
   modifier: E2F
   rate = cell * function_for_1k_1M_7(E2F, eps, kde2f)
19. E2Fp decay: E2Fp => (nothing)
   modifier: E2Fp
   rate = cell * function_for_1k_1M_8(E2Fp, eps, kde2fp)
20. Cd synthesis: (nothing) => Cd
   modifier: AP1 (raises the rate)
   rate = cell * function_for_1k_1M_9(AP1, eps, kcd1)
21. Cd synthesis through E2F: (nothing) => Cd
   modifiers: E2F (raises the rate), pRB (lowers the rate), pRBp (lowers the rate)
   rate = cell * double_michaelis_menten_like_1(E2F, Ki7, Ki8, eps, kcd2, pRB, pRBp)
22. Cd cdk4/6 complex formation: Cd => Mdi
   modifiers: Mdi, Md (lowers the rate), Mdp27 (lowers the rate)
   rate = cell * function_for_Cd_to_Mdi_1(Cd, Cdk4_tot, Md, Mdi, Mdp27, eps, kcom1)
23. Cd cdk4/6 complex dissociation: Mdi => Cd
   modifier: Mdi
   rate = cell * function_for_1k_1M_10(Mdi, eps, kdecom1)
24. Cd degradation: Cd => (nothing)
   modifier: Cd
   rate = cell * scaled_Michaelis_Menten_2_4(Cd, Kdd, Vdd, eps)
25. Cd decay: Cd => (nothing)
   modifier: Cd
   rate = cell * function_for_1k_1M_11(Cd, eps, kddd)
26. Md complex inactivation: Md => Mdi
   modifier: Md
   rate = cell * scaled_Michaelis_Menten_2_5(K2d, Md, Vm2d, eps)
27. Md complex activation: Mdi => Md
   modifier: Mdi
   rate = cell * scaled_Michaelis_Menten_2_6(K1d, Mdi, Vm1d, eps)
28. Md p27 complex formation: Md + p27 => Mdp27
   modifiers: Md, p27
   rate = cell * function_for_1k_2M_3(Md, eps, kc1, p27)
29. Md p27 complex dissociation: Mdp27 => Md + p27
   modifier: Mdp27
   rate = cell * function_for_1k_1M_12(Mdp27, eps, kc2)
30. Ce synthesis: (nothing) => Ce
   modifiers: E2F (raises the rate), pRB (lowers the rate), pRBp (lowers the rate)
   rate = cell * double_michaelis_menten_like_2_0(E2F, Ki10, Ki9, eps, kce, pRB, pRBp)
31. Ce cdk2 complex formation: Ce => Mei
   modifiers: Mei, Me (lowers the rate), Mep27 (lowers the rate), Mai (lowers the rate), Ma (lowers the rate), Map27 (lowers the rate)
   rate = cell * function_for_M__to_M_i_1(Cdk2_tot, Ce, Ma, Mai, Map27, Me, Mei, Mep27, eps, kcom2)
32. Ce cdk2 complex dissociation: Mei => Ce
   modifier: Mei
   rate = cell * function_for_1k_1M_13(Mei, eps, kdecom2)
33. Ce degradation through Skp2: Ce => (nothing)
   modifiers: Skp2 (raises the rate), Ce
   rate = cell * double_michaelis_menten_like_2_1(Ce, Kdceskp2, Kde, Skp2, Vde, eps)
34. Ce decay: Ce => (nothing)
   modifier: Ce
   rate = cell * function_for_1k_1M_14(Ce, eps, kdde)
35. Me complex deactivation: Me => Mei
   modifiers: Wee1 (raises the rate), Me
   rate = cell * function_for_M_i_to_M__1(K2e, Me, Vm2e, Wee1, eps, ib1)
36. Me complex activation: Mei => Me
   modifiers: Mei, Pe (raises the rate)
   rate = cell * modified_Michaelis_Menten_1_3(K1e, Mei, Pe, Vm1e, eps)
37. Me p27 complex formation: Me + p27 => Mep27
   modifiers: Me, p27
   rate = cell * function_for_1k_2M_4(Me, eps, kc3, p27)
38. Me p27 complex dissociation: Mep27 => Me + p27
   modifier: Mep27
   rate = cell * function_for_1k_1M_15(Mep27, eps, kc4)
39. Skp2 synthesis: (nothing) => Skp2
   rate = cell * function_for_1k_3(eps, vsskp2)
40. Skp2 degradation through Cdh1: Skp2 => (nothing)
   modifiers: Skp2, Cdh1a (raises the rate)
   rate = cell * double_michaelis_menten_like_2_2(Cdh1a, Kcdh1, Kdskp2, Skp2, Vdskp2, eps)
41. Skp2 decay: Skp2 => (nothing)
   modifier: Skp2
   rate = cell * function_for_1k_1M_16(Skp2, eps, kddskp2)
42. inactive dephosphorylated cdc25 synthesis: (nothing) => Pei
   rate = cell * function_for_1k_4(eps, vspei)
43. Cdc25 deactivation through dephosphorylation: Pe => Pei
   modifiers: Chk1 (raises the rate), Pe
   rate = cell * function_for_Pe_to_Pei_1(Chk1, K6e, Pe, V6e, eps, xe1, xe2)
44. Cdc25 activation through phosphorylation: Pei => Pe
   modifiers: Me (raises the rate), Pei
   rate = cell * function_for_M_i_to_M__2(K5e, Me, Pei, Vm5e, ae, eps)
45. inactive Cdc25 decay: Pei => (nothing)
   modifier: Pei
   rate = cell * function_for_1k_1M_17(Pei, eps, kdpei)
46. active Cdc2  decay: Pe => (nothing)
   modifier: Pe
   rate = cell * function_for_1k_1M_18(Pe, eps, kdpe)
47. Ca synthesis through E2F: (nothing) => Ca
   modifiers: E2F (raises the rate), pRB (lowers the rate), pRBp (lowers the rate)
   rate = cell * double_michaelis_menten_like_3(E2F, Ki11, Ki12, eps, kca, pRB, pRBp)
48. Ca cdk2 complex formation: Ca => Mai
   modifiers: Mei (lowers the rate), Me (lowers the rate), Mep27 (lowers the rate), Mai, Ma (lowers the rate), Map27 (lowers the rate)
   rate = cell * function_for_M__to_M_i_2(Ca, Cdk2_tot, Ma, Mai, Map27, Me, Mei, Mep27, eps, kcom3)
49. Ca cdk2 complex dissociation: Mai => Ca
   modifier: Mai
   rate = cell * function_for_1k_1M_19(Mai, eps, kdecom3)
50. Ca degradation: Ca => (nothing)
   modifiers: Ca, Cdc20a (raises the rate)
   rate = cell * double_michaelis_menten_like_2_3(Ca, Cdc20a, Kacdc20, Kda, Vda, eps)
51. Ca decay: Ca => (nothing)
   modifier: Ca
   rate = cell * function_for_1k_1M_20(Ca, eps, kdda)
52. Ma inactivation: Ma => Mai
   modifiers: Wee1 (raises the rate), Ma
   rate = cell * function_for_M_i_to_M__3(K2a, Ma, Vm2a, Wee1, eps, ib2)
53. Ma activation: Mai => Ma
   modifiers: Mai, Pa (raises the rate)
   rate = cell * modified_Michaelis_Menten_1_4(K1a, Mai, Pa, Vm1a, eps)
54. Ma p27 complex formation: Ma + p27 => Map27
   modifiers: Ma, p27
   rate = cell * function_for_1k_2M_5(Ma, eps, kc5, p27)
55. Ma p27 complex dissociation: Map27 => Ma + p27
   modifier: Map27
   rate = cell * function_for_1k_1M_21(Map27, eps, kc6)
56. p27 synthesis: (nothing) => p27
   rate = cell * function_for_1k_5(eps, vs1p27)
57. p27 synthesis through E2F: (nothing) => p27
   modifiers: E2F (raises the rate), pRB (lowers the rate), pRBp (lowers the rate)
   rate = cell * double_michaelis_menten_like_4(E2F, Ki13, Ki14, eps, pRB, pRBp, vs2p27)
58. Mb p27 complex formation: Mb + p27 => Mbp27
   modifiers: Mb, p27
   rate = cell * function_for_1k_2M_6(Mb, eps, kc7, p27)
59. Mb p26 complex dissociation: Mbp27 => Mb + p27
   modifier: Mbp27
   rate = cell * function_for_1k_1M_22(Mbp27, eps, kc8)
60. p27 phosphorylation: p27 => p27p
   modifiers: p27, Me (raises the rate)
   rate = cell * modified_Michaelis_Menten_1_5(K1p27, Me, V1p27, eps, p27)
61. p27 dephosphorylation: p27p => p27
   modifier: p27p
   rate = cell * scaled_Michaelis_Menten_2_7(K2p27, V2p27, eps, p27p)
62. p27 decay: p27 => (nothing)
   modifier: p27
   rate = cell * function_for_1k_1M_23(eps, kddp27, p27)
63. p27 degradation: p27p => (nothing)
   modifiers: Skp2 (raises the rate), p27p
   rate = cell * double_michaelis_menten_like_2_4(Kdp27p, Kdp27skp2, Skp2, Vdp27p, eps, p27p)
64. p27p decay: p27p => (nothing)
   modifier: p27p
   rate = cell * function_for_1k_1M_24(eps, kddp27p, p27p)
65. cdh1 inactivation: Cdh1a => Cdh1i
   modifiers: Cdh1a, Ma (raises the rate), Mb (raises the rate)
   rate = cell * modified_Michaelis_Menten_2_2(Cdh1a, K2cdh1, Ma, Mb, V2cdh1, eps)
66. cdh1 activation: Cdh1i => Cdh1a
   modifier: Cdh1i
   rate = cell * scaled_Michaelis_Menten_2_8(Cdh1i, K1cdh1, V1cdh1, eps)
67. inactive cdh1 decay: Cdh1i => (nothing)
   modifier: Cdh1i
   rate = cell * function_for_1k_1M_25(Cdh1i, eps, kdcdh1i)
68. active cdh1 decay: Cdh1a => (nothing)
   modifier: Cdh1a
   rate = cell * function_for_1k_1M_26(Cdh1a, eps, kdcdh1a)
69. active cdh1 synthesis: (nothing) => Cdh1a
   rate = cell * function_for_1k_6(eps, vscdh1a)
70. cdc25 inactivation: Pa => Pai
   modifiers: Chk1 (raises the rate), Pa
   rate = cell * function_for_Pe_to_Pei_2(Chk1, K6a, Pa, V6a, eps, xa1, xa2)
71. cdc25 activation: Pai => Pa
   modifiers: Ma (raises the rate), Pai
   rate = cell * function_for_M_i_to_M__4(K5a, Ma, Pai, Vm5a, aa, eps)
72. inactive cdc25 decay: Pai => (nothing)
   modifier: Pai
   rate = cell * function_for_1k_1M_27(Pai, eps, kdpai)
73. inactive cdc25 syntehsis: (nothing) => Pai
   rate = cell * function_for_1k_7(eps, vspai)
74. active cdc25 decay: Pa => (nothing)
   modifier: Pa
   rate = cell * function_for_1k_1M_28(Pa, eps, kdpa)
75. Cb synthesis: (nothing) => Cb
   rate = cell * function_for_1k_8(eps, vcb)
76. Cb degradation: Cb => Mbi
   modifiers: Mbi, Mb (lowers the rate), Mbp27 (lowers the rate)
   rate = cell * function_for_Cd_to_Mdi_2(Cb, Cdk1_tot, Mb, Mbi, Mbp27, eps, kcom4)
77. Mbi complex dissociation: Mbi => Cb
   modifier: Mbi
   rate = cell * function_for_1k_1M_29(Mbi, eps, kdecom4)
78. Cb degradation through Cdc20: Cb => (nothing)
   modifiers: Cb, Cdc20a (raises the rate)
   rate = cell * double_michaelis_menten_like_2_5(Cb, Cdc20a, Kdb, Kdbcdc20, Vdb, eps)
79. Cb decay: Cb => (nothing)
   modifier: Cb
   rate = cell * function_for_1k_1M_30(Cb, eps, kddb)
80. Cb degradation through cdh1: Cb => (nothing)
   modifiers: Cb, Cdh1a (raises the rate)
   rate = cell * double_michaelis_menten_like_2_6(Cb, Cdh1a, Kdb, Kdbcdh1, Vdb, eps)
81. Mb inactivation: Mb => Mbi
   modifiers: Wee1 (raises the rate), Mb
   rate = cell * function_for_M_i_to_M__5(K2b, Mb, Vm2b, Wee1, eps, ib3)
82. Mv activation: Mbi => Mb
   modifiers: Mbi, Pb (raises the rate)
   rate = cell * modified_Michaelis_Menten_1_6(K1b, Mbi, Pb, Vm1b, eps)
83. inactive cdc20 synthesis: (nothing) => Cdc20i
   rate = cell * function_for_1k_9(eps, vscdc20i)
84. cdc20 activation: Cdc20i => Cdc20a
   modifiers: Cdc20i, Mb (raises the rate)
   rate = cell * modified_Michaelis_Menten_1_7(Cdc20i, K3b, Mb, Vm3b, eps)
85. Cdc20 deactivation: Cdc20a => Cdc20i
   modifier: Cdc20a
   rate = cell * scaled_Michaelis_Menten_2_9(Cdc20a, K4b, Vm4b, eps)
86. inactive cdc20 decay: Cdc20i => (nothing)
   modifier: Cdc20i
   rate = cell * function_for_1k_1M_31(Cdc20i, eps, kdcdc20i)
87. actice cdc20 decay: Cdc20a => (nothing)
   modifier: Cdc20a
   rate = cell * function_for_1k_1M_32(Cdc20a, eps, kdcdc20a)
88. inactive cdc25 synthesis: (nothing) => Pbi
   rate = cell * function_for_1k_10(eps, vspbi)
89. cdc25 deactivation 2: Pb => Pbi
   modifiers: Chk1 (raises the rate), Pb
   rate = cell * function_for_Pe_to_Pei_3(Chk1, K6b, Pb, V6b, eps, xb1, xb2)
90. cdc25 activation 2: Pbi => Pb
   modifiers: Mb (raises the rate), Pbi
   rate = cell * function_for_M_i_to_M__6(K5b, Mb, Pbi, Vm5b, ab, eps)
91. inactive cdc25 decay 2: Pbi => (nothing)
   modifier: Pbi
   rate = cell * function_for_1k_1M_33(Pbi, eps, kdpbi)
92. active cdc25 decay 2: Pb => (nothing)
   modifier: Pb
   rate = cell * function_for_1k_1M_34(Pb, eps, kdpb)
93. Wee1 synthesis: (nothing) => Wee1
   rate = cell * function_for_1k_11(eps, vswee1)
94. Wee1 translation: (nothing) => Wee1
   modifier: Mw (raises the rate)
   rate = cell * function_for_1k_1M_35(Mw, eps, ksW)
95. Wee1 phosphorylation: Wee1 => Wee1p
   modifiers: Mb (raises the rate), Wee1
   rate = cell * function_for_M_i_to_M__7(K7b, Mb, Vm7b, Wee1, eps, ib)
96. Wee1 dephosphorylation: Wee1p => Wee1
   modifier: Wee1p
   rate = cell * scaled_Michaelis_Menten_2_10(K8b, Vm8b, Wee1p, eps)
97. Wee1 decay: Wee1 => (nothing)
   modifier: Wee1
   rate = cell * function_for_1k_1M_36(Wee1, eps, kdwee1)
98. Wee1p decay: Wee1p => (nothing)
   modifier: Wee1p
   rate = cell * function_for_1k_1M_37(Wee1p, eps, kdwee1p)
99. Cdc45 synthesis: (nothing) => Cdc45
   modifier: Me (raises the rate)
   rate = cell * function_for_Cdc45_synthesis_1(Cdc45, Cdc45_tot, K1cdc45, Me, V1cdc45, eps)
100. Cdc45 decay: Cdc45 => (nothing)
   modifier: Cdc45
   rate = cell * scaled_Michaelis_Menten_2_11(Cdc45, K2cdc45, V2cdc45, eps)
101. Polymerase activation: Cdc45 => Pol
   modifiers: Pol, Cdc45
   rate = cell * function_for_1k_M_tot___M___M2_1(Cdc45, Pol, Pol_tot, eps, kspol)
102. Polymerase deactivation: Pol => Cdc45
   modifier: Pol
   rate = cell * function_for_1k_1M_38(Pol, eps, kdpol)
103. RNA Primer synthesis: (nothing) => Primer
   modifier: Pol (raises the rate)
   rate = cell * function_for_1k_1M_39(Pol, eps, ksprim)
104. RNA Primer degradation: Primer => (nothing)
   modifier: Primer
   rate = cell * function_for_1k_1M_40(Primer, eps, kdprim)
105. ATR activation by Primer: Primer => ATR
   modifiers: ATR, Primer
   rate = cell * function_for_1k_M_tot___M___M2_2(ATR, ATR_tot, Primer, eps, kaatr)
106. Atr deactivation by Primer: ATR => Primer
   modifier: ATR
   rate = cell * function_for_1k_1M_41(ATR, eps, kdatr)
107. Chk1 synthesis: (nothing) => Chk1
   modifier: ATR (raises the rate)
   rate = cell * function_for_Cdc45_synthesis_2(ATR, Chk1, Chk1_tot, K1chk, V1chk, eps)
108. Chk1 decay: Chk1 => (nothing)
   modifier: Chk1
   rate = cell * scaled_Michaelis_Menten_2_12(Chk1, K2chk, V2chk, eps)

Functions
- scaled_Michaelis_Menten_1_1(GF, Kagf, eps, vsap1) = vsap1 * GF / (Kagf + GF) * eps
- function_for_1k_1M_1(AP1, eps, kdap1) = kdap1 * AP1 * eps
- function_for_1k_1(eps, vsprb) = vsprb * eps
- function_for_1k_2M_1(E2F, eps, kpc1, pRB) = kpc1 * pRB * E2F * eps
- function_for_1k_1M_2(eps, kpc2, pRBc1) = kpc2 * pRBc1 * eps
- modified_Michaelis_Menten_2_1(K1, Md, Mdp27, V1, eps, pRB) = V1 * pRB / (K1 + pRB) * (Md + Mdp27) * eps
- scaled_Michaelis_Menten_2_1(K2, V2, eps, pRBp) = V2 * pRBp / (K2 + pRBp) * eps
- function_for_1k_1M_3(eps, kdprb, pRBp) = kdprb * pRBp * eps
- modified_Michaelis_Menten_1_1(K3, Me, V3, eps, pRBp) = V3 * pRBp / (K3 + pRBp) * Me * eps
- scaled_Michaelis_Menten_2_2(K4, V4, eps, pRBpp) = V4 * pRBpp / (K4 + pRBpp) * eps
- function_for_1k_2M_2(E2F, eps, kpc3, pRBp) = kpc3 * pRBp * E2F * eps
- function_for_1k_1M_4(eps, kpc4, pRBc2) = kpc4 * pRBc2 * eps
- function_for_1k_1M_5(eps, kdprbp, pRBp) = kdprbp * pRBp * eps
- function_for_1k_1M_6(eps, kdprbpp, pRBpp) = kdprbpp * pRBpp * eps
- function_for_1k_2(eps, vse2f) = vse2f * eps
- modified_Michaelis_Menten_1_2(E2F, K1e2f, Ma, V1e2f, eps) = V1e2f * E2F / (K1e2f + E2F) * Ma * eps
- scaled_Michaelis_Menten_2_3(E2Fp, K2e2f, V2e2f, eps) = V2e2f * E2Fp / (K2e2f + E2Fp) * eps
- function_for_1k_1M_7(E2F, eps, kde2f) = kde2f * E2F * eps
- function_for_1k_1M_8(E2Fp, eps, kde2fp) = kde2fp * E2Fp * eps
- function_for_1k_1M_9(AP1, eps, kcd1) = kcd1 * AP1 * eps
- double_michaelis_menten_like_1(E2F, Ki7, Ki8, eps, kcd2, pRB, pRBp) = kcd2 * E2F * Ki7 / (Ki7 + pRB) * Ki8 / (Ki8 + pRBp) * eps
- function_for_Cd_to_Mdi_1(Cd, Cdk4_tot, Md, Mdi, Mdp27, eps, kcom1) = kcom1 * Cd * (Cdk4_tot - (Mdi + Md + Mdp27)) * eps
- function_for_1k_1M_10(Mdi, eps, kdecom1) = kdecom1 * Mdi * eps
- scaled_Michaelis_Menten_2_4(Cd, Kdd, Vdd, eps) = Vdd * Cd / (Kdd + Cd) * eps
- function_for_1k_1M_11(Cd, eps, kddd) = kddd * Cd * eps
- scaled_Michaelis_Menten_2_5(K2d, Md, Vm2d, eps) = Vm2d * Md / (K2d + Md) * eps
- scaled_Michaelis_Menten_2_6(K1d, Mdi, Vm1d, eps) = Vm1d * Mdi / (K1d + Mdi) * eps
- function_for_1k_2M_3(Md, eps, kc1, p27) = kc1 * Md * p27 * eps
- function_for_1k_1M_12(Mdp27, eps, kc2) = kc2 * Mdp27 * eps
- double_michaelis_menten_like_2_0(E2F, Ki10, Ki9, eps, kce, pRB, pRBp) = kce * E2F * Ki9 / (Ki9 + pRB) * Ki10 / (Ki10 + pRBp) * eps
- function_for_M__to_M_i_1(Cdk2_tot, Ce, Ma, Mai, Map27, Me, Mei, Mep27, eps, kcom2) = kcom2 * Ce * (Cdk2_tot - (Mei + Me + Mep27 + Mai + Ma + Map27)) * eps
- function_for_1k_1M_13(Mei, eps, kdecom2) = kdecom2 * Mei * eps
- double_michaelis_menten_like_2_1(Ce, Kdceskp2, Kde, Skp2, Vde, eps) = Vde * Skp2 / (Kdceskp2 + Skp2) * Ce / (Kde + Ce) * eps
- function_for_1k_1M_14(Ce, eps, kdde) = kdde * Ce * eps
- function_for_M_i_to_M__1(K2e, Me, Vm2e, Wee1, eps, ib1) = Vm2e * (Wee1 + ib1) * Me / (K2e + Me) * eps
- modified_Michaelis_Menten_1_3(K1e, Mei, Pe, Vm1e, eps) = Vm1e * Mei / (K1e + Mei) * Pe * eps
- function_for_1k_2M_4(Me, eps, kc3, p27) = kc3 * Me * p27 * eps
- function_for_1k_1M_15(Mep27, eps, kc4) = kc4 * Mep27 * eps
- function_for_1k_3(eps, vsskp2) = vsskp2 * eps
- double_michaelis_menten_like_2_2(Cdh1a, Kcdh1, Kdskp2, Skp2, Vdskp2, eps) = Vdskp2 * Skp2 / (Kdskp2 + Skp2) * Cdh1a / (Kcdh1 + Cdh1a) * eps
- function_for_1k_1M_16(Skp2, eps, kddskp2) = kddskp2 * Skp2 * eps
- function_for_1k_4(eps, vspei) = vspei * eps
- function_for_Pe_to_Pei_1(Chk1, K6e, Pe, V6e, eps, xe1, xe2) = V6e * (xe1 + xe2 * Chk1) * Pe / (K6e + Pe) * eps
- function_for_M_i_to_M__2(K5e, Me, Pei, Vm5e, ae, eps) = Vm5e * (Me + ae) * Pei / (K5e + Pei) * eps
- function_for_1k_1M_17(Pei, eps, kdpei) = kdpei * Pei * eps
- function_for_1k_1M_18(Pe, eps, kdpe) = kdpe * Pe * eps
- double_michaelis_menten_like_3(E2F, Ki11, Ki12, eps, kca, pRB, pRBp) = kca * E2F * Ki11 / (Ki11 + pRB) * Ki12 / (Ki12 + pRBp) * eps
- function_for_M__to_M_i_2(Ca, Cdk2_tot, Ma, Mai, Map27, Me, Mei, Mep27, eps, kcom3) = kcom3 * Ca * (Cdk2_tot - (Mei + Me + Mep27 + Mai + Ma + Map27)) * eps
- function_for_1k_1M_19(Mai, eps, kdecom3) = kdecom3 * Mai * eps
- double_michaelis_menten_like_2_3(Ca, Cdc20a, Kacdc20, Kda, Vda, eps) = Vda * Ca / (Kda + Ca) * Cdc20a / (Kacdc20 + Cdc20a) * eps
- function_for_1k_1M_20(Ca, eps, kdda) = kdda * Ca * eps
- function_for_M_i_to_M__3(K2a, Ma, Vm2a, Wee1, eps, ib2) = Vm2a * (Wee1 + ib2) * Ma / (K2a + Ma) * eps
- modified_Michaelis_Menten_1_4(K1a, Mai, Pa, Vm1a, eps) = Vm1a * Mai / (K1a + Mai) * Pa * eps
- function_for_1k_2M_5(Ma, eps, kc5, p27) = kc5 * Ma * p27 * eps
- function_for_1k_1M_21(Map27, eps, kc6) = kc6 * Map27 * eps
- function_for_1k_5(eps, vs1p27) = vs1p27 * eps
- double_michaelis_menten_like_4(E2F, Ki13, Ki14, eps, pRB, pRBp, vs2p27) = vs2p27 * E2F * Ki13 / (Ki13 + pRB) * Ki14 / (Ki14 + pRBp) * eps
- function_for_1k_2M_6(Mb, eps, kc7, p27) = kc7 * Mb * p27 * eps
- function_for_1k_1M_22(Mbp27, eps, kc8) = kc8 * Mbp27 * eps
- modified_Michaelis_Menten_1_5(K1p27, Me, V1p27, eps, p27) = V1p27 * p27 / (K1p27 + p27) * Me * eps
- scaled_Michaelis_Menten_2_7(K2p27, V2p27, eps, p27p) = V2p27 * p27p / (K2p27 + p27p) * eps
- function_for_1k_1M_23(eps, kddp27, p27) = kddp27 * p27 * eps
- double_michaelis_menten_like_2_4(Kdp27p, Kdp27skp2, Skp2, Vdp27p, eps, p27p) = Vdp27p * Skp2 / (Kdp27skp2 + Skp2) * p27p / (Kdp27p + p27p) * eps
- function_for_1k_1M_24(eps, kddp27p, p27p) = kddp27p * p27p * eps
- modified_Michaelis_Menten_2_2(Cdh1a, K2cdh1, Ma, Mb, V2cdh1, eps) = V2cdh1 * Cdh1a / (K2cdh1 + Cdh1a) * (Ma + Mb) * eps
- scaled_Michaelis_Menten_2_8(Cdh1i, K1cdh1, V1cdh1, eps) = V1cdh1 * Cdh1i / (K1cdh1 + Cdh1i) * eps
- function_for_1k_1M_25(Cdh1i, eps, kdcdh1i) = kdcdh1i * Cdh1i * eps
- function_for_1k_1M_26(Cdh1a, eps, kdcdh1a) = kdcdh1a * Cdh1a * eps
- function_for_1k_6(eps, vscdh1a) = vscdh1a * eps
- function_for_Pe_to_Pei_2(Chk1, K6a, Pa, V6a, eps, xa1, xa2) = V6a * (xa1 + xa2 * Chk1) * Pa / (K6a + Pa) * eps
- function_for_M_i_to_M__4(K5a, Ma, Pai, Vm5a, aa, eps) = Vm5a * (Ma + aa) * Pai / (K5a + Pai) * eps
- function_for_1k_1M_27(Pai, eps, kdpai) = kdpai * Pai * eps
- function_for_1k_7(eps, vspai) = vspai * eps
- function_for_1k_1M_28(Pa, eps, kdpa) = kdpa * Pa * eps
- function_for_1k_8(eps, vcb) = vcb * eps
- function_for_Cd_to_Mdi_2(Cb, Cdk1_tot, Mb, Mbi, Mbp27, eps, kcom4) = kcom4 * Cb * (Cdk1_tot - (Mbi + Mb + Mbp27)) * eps
- function_for_1k_1M_29(Mbi, eps, kdecom4) = kdecom4 * Mbi * eps
- double_michaelis_menten_like_2_5(Cb, Cdc20a, Kdb, Kdbcdc20, Vdb, eps) = Vdb * Cb / (Kdb + Cb) * Cdc20a / (Kdbcdc20 + Cdc20a) * eps
- function_for_1k_1M_30(Cb, eps, kddb) = kddb * Cb * eps
- double_michaelis_menten_like_2_6(Cb, Cdh1a, Kdb, Kdbcdh1, Vdb, eps) = Vdb * Cb / (Kdb + Cb) * Cdh1a / (Kdbcdh1 + Cdh1a) * eps
- function_for_M_i_to_M__5(K2b, Mb, Vm2b, Wee1, eps, ib3) = Vm2b * (Wee1 + ib3) * Mb / (K2b + Mb) * eps
- modified_Michaelis_Menten_1_6(K1b, Mbi, Pb, Vm1b, eps) = Vm1b * Mbi / (K1b + Mbi) * Pb * eps
- function_for_1k_9(eps, vscdc20i) = vscdc20i * eps
- modified_Michaelis_Menten_1_7(Cdc20i, K3b, Mb, Vm3b, eps) = Vm3b * Cdc20i / (K3b + Cdc20i) * Mb * eps
- scaled_Michaelis_Menten_2_9(Cdc20a, K4b, Vm4b, eps) = Vm4b * Cdc20a / (K4b + Cdc20a) * eps
- function_for_1k_1M_31(Cdc20i, eps, kdcdc20i) = kdcdc20i * Cdc20i * eps
- function_for_1k_1M_32(Cdc20a, eps, kdcdc20a) = kdcdc20a * Cdc20a * eps
- function_for_1k_10(eps, vspbi) = vspbi * eps
- function_for_Pe_to_Pei_3(Chk1, K6b, Pb, V6b, eps, xb1, xb2) = V6b * (xb1 + xb2 * Chk1) * Pb / (K6b + Pb) * eps
- function_for_M_i_to_M__6(K5b, Mb, Pbi, Vm5b, ab, eps) = Vm5b * (Mb + ab) * Pbi / (K5b + Pbi) * eps
- function_for_1k_1M_33(Pbi, eps, kdpbi) = kdpbi * Pbi * eps
- function_for_1k_1M_34(Pb, eps, kdpb) = kdpb * Pb * eps
- function_for_1k_11(eps, vswee1) = vswee1 * eps
- function_for_1k_1M_35(Mw, eps, ksW) = ksW * Mw * eps
- function_for_M_i_to_M__7(K7b, Mb, Vm7b, Wee1, eps, ib) = Vm7b * (Mb + ib) * Wee1 / (K7b + Wee1) * eps
- scaled_Michaelis_Menten_2_10(K8b, Vm8b, Wee1p, eps) = Vm8b * Wee1p / (K8b + Wee1p) * eps
- function_for_1k_1M_36(Wee1, eps, kdwee1) = kdwee1 * Wee1 * eps
- function_for_1k_1M_37(Wee1p, eps, kdwee1p) = kdwee1p * Wee1p * eps
- function_for_Cdc45_synthesis_1(Cdc45, Cdc45_tot, K1cdc45, Me, V1cdc45, eps) = V1cdc45 * Me * (Cdc45_tot - Cdc45) / (K1cdc45 + Cdc45_tot - Cdc45) * eps
- scaled_Michaelis_Menten_2_11(Cdc45, K2cdc45, V2cdc45, eps) = V2cdc45 * Cdc45 / (K2cdc45 + Cdc45) * eps
- function_for_1k_M_tot___M___M2_1(Cdc45, Pol, Pol_tot, eps, kspol) = kspol * (Pol_tot - Pol) * Cdc45 * eps
- function_for_1k_1M_38(Pol, eps, kdpol) = kdpol * Pol * eps
- function_for_1k_1M_39(Pol, eps, ksprim) = ksprim * Pol * eps
- function_for_1k_1M_40(Primer, eps, kdprim) = kdprim * Primer * eps
- function_for_1k_M_tot___M___M2_2(ATR, ATR_tot, Primer, eps, kaatr) = kaatr * (ATR_tot - ATR) * Primer * eps
- function_for_1k_1M_41(ATR, eps, kdatr) = kdatr * ATR * eps
- function_for_Cdc45_synthesis_2(ATR, Chk1, Chk1_tot, K1chk, V1chk, eps) = V1chk * ATR * (Chk1_tot - Chk1) / (K1chk + Chk1_tot - Chk1) * eps
- scaled_Michaelis_Menten_2_12(Chk1, K2chk, V2chk, eps) = V2chk * Chk1 / (K2chk + Chk1) * eps

Parameters
GF = 1; Kagf = 0.1; kdap1 = 0.15; eps = 17; vsap1 = 1; kde2f = 0.002; kde2fp = 1.1; kdprb = 0.01; kdprbp = 0.06; kdprbpp = 0.04; kpc1 = 0.05; kpc2 = 0.5
kpc3 = 0.025; kpc4 = 0.5; K1 = 0.1; K2 = 0.1; K3 = 0.1; K4 = 0.1; V1 = 2.2; V2 = 2; V3 = 1; V4 = 2; K1e2f = 5; K2e2f = 5
V1e2f = 4; V2e2f = 0.75; vse2f = 0.15; vsprb = 0.8; Cdk4_tot = 1.5; Ki7 = 0.1; Ki8 = 2; kcd1 = 0.4; kcd2 = 0.005; kdecom1 = 0.1; kcom1 = 0.175; kc1 = 0.15
kc2 = 0.05; kddd = 0.005; Kdd = 0.1; K1d = 0.1; K2d = 0.1; Vdd = 5; Vm1d = 1; Vm2d = 0.2; ae = 0.25; Cdk2_tot = 2; ib1 = 0.5; Ki9 = 0.1
Ki10 = 2; kce = 0.25; kc3 = 0.2; kc4 = 0.1; kdecom2 = 0.1; kcom2 = 0.2; kdde = 0.005; kddskp2 = 0.005; kdpe = 0.075; kdpei = 0.15; Kde = 0.1; Kdceskp2 = 2
Kdskp2 = 0.5; Kcdh1 = 0.4; K1e = 0.1; K2e = 0.1; K5e = 0.1; K6e = 0.1; Vde = 3; Vdskp2 = 1.1; Vm1e = 2; Vm2e = 1.4; Vm5e = 5; V6e = 0.8
vspei = 0.13; vsskp2 = 0.15; xe1 = 1; xe2 = 1; aa = 0.2; ib2 = 0.5; Ki11 = 0.1; Ki12 = 2; Ki13 = 0.1; Ki14 = 2; kca = 0.0375; kdecom3 = 0.1
kcom3 = 0.2; kc5 = 0.15; kc6 = 0.125; kdda = 0.005; kddp27 = 0.06; kddp27p = 0.01; kdcdh1a = 0.1; kdcdh1i = 0.2; kdpa = 0.075; kdpai = 0.15; Kda = 1.1; Kdp27p = 0.1
Kdp27skp2 = 0.1; Kacdc20 = 2; K1a = 0.1; K2a = 0.1; K1cdh1 = 0.01; K2cdh1 = 0.01; K5a = 0.1; K6a = 0.1; K1p27 = 0.5; K2p27 = 0.5; Vdp27p = 5; Vda = 2.5
Vm1a = 2; Vm2a = 1.85; Vm5a = 4; V6a = 1; vscdh1a = 0.11; vspai = 0.105; vs1p27 = 0.8; vs2p27 = 0.1; V1cdh1 = 1.25; V2cdh1 = 8; V1p27 = 100; V2p27 = 0.1
xa1 = 1; xa2 = 1; ab = 0.11; Cdk1_tot = 0.5; ib = 0.75; ib3 = 0.5; kc7 = 0.12; kc8 = 0.2; kdecom4 = 0.1; kcom4 = 0.25; kdcdc20a = 0.05; kdcdc20i = 0.14
kddb = 0.005; kdpb = 0.1; kdpbi = 0.2; kdwee1 = 0.1; kdwee1p = 0.2; Kdb = 0.005; Kdbcdc20 = 0.2; Kdbcdh1 = 0.1; ksW = 5; K1b = 0.1; K2b = 0.1; K3b = 0.1
K4b = 0.1; K5b = 0.1; K6b = 0.1; K7b = 0.1; K8b = 0.1; vcb = 0.05; Vdb = 0.06; Vm1b = 3.9; Vm2b = 2.1; vscdc20i = 0.1; Vm3b = 8; Vm4b = 0.7
Vm5b = 5; V6b = 1; Vm7b = 1.2; Vm8b = 1; vspbi = 0.12; vswee1 = 0.06; xb1 = 1; xb2 = 1; ATR_tot = 0.5; Chk1_tot = 0.5; Cdc45_tot = 0.5; kaatr = 0.022
kdatr = 0.15; kdpol = 0.2; kdprim = 0.15; kspol = 0.8; ksprim = 0.05; K1cdc45 = 0.02; K2cdc45 = 0.02; K1chk = 0.5; K2chk = 0.5; Pol_tot = 0.5; V1cdc45 = 0.8; V2cdc45 = 0.12
V1chk = 4; V2chk = 0.1; Kdw = 0.5; Kiw = 0.001; n = 4; vdw = 0.5; vsw = 0